Dysregulation of intestinal epithelial cell RIPK pathways promotes cell death in IBD
Dysregulation of Intestinal Epithelial Cell RIPK Pathways Promotes Chronic Inflammation in the IBD Gut. Ricard Garcia-Carbonell, et al. Front Immunol. 2019;10:1094. PMC6536010, F4

Dysregulation of intestinal epithelial cell RIPK pathways promotes cell death in IBD. Dysregulation of RIPK (receptor interacting protein kinase) pathways play a key role in the inflammatory processes occurring in IBD (inflammatory bowel disease). TNF (tumor necrosis factor) has pleyotropic roles in intestinal epithelial cells. In homeostasis, TNF through the activation of the NF-κB (nuclear factor kappa-light-chain-enhancer of activated B cells) pathway, where RIPK1 has a scaffold function, it promotes cell proliferation, migration and survival, helping to a proper intestinal barrier regeneration. In IBD, TNF can induce apoptosis or necroptosis in a kinase dependent function of RIPK1 and RIPK1/3 respectively. Cell-to-cell adhesions are also loosened in IBD, allowing the translocation of food antigens and bacteria from the gut lumen. Another feature of IBD is microbial dysbiosis. Genetic mutations in RIPK2, NOD2 (nucleotide-binding oligomerization domain-containing protein 2) or ATG16L1 (autophagy-related protein 16 like 1) can impair a proper autophagy response allowing the proliferation and invasion of the host by pathogenic bacteria.

Possible Mus musculus genes, matched automatically to the figure's text: Tnf, thf, Noa
